A drug

Properties:
* Formula: C17H11ClF4N2S
* Exact mass: 386.0268
* Mol weight: 386.79

Efficacy:
* Sedative-hypnotic

Diseases:
* Insomnia

Pathways of the targets:
* Neuroactive ligand-receptor interaction (hsa04080)
* GABAergic synapse (hsa04727)

Metabolism:
* Enzyme: CYP2C9, CYP3A4

Class:
* Neuropsychiatric agent
* DG01835  Benzodiazepine sedative-hypnotics
* DG03202  Hypnotic
* DG01567  GABA-A receptor agonist
* Metabolizing enzyme substrate
* DG01642  CYP2C9 substrate
* DG01633  CYP3A/CYP3A4 substrate
* DG02913  CYP3A4 substrate

The drug described above: Quazepam (JAN/USP/INN)
KEGG drug D00457
Also called: Doral (TN)

Classification:
* Anatomical Therapeutic Chemical (ATC) classification > N NERVOUS SYSTEM > N05 PSYCHOLEPTICS > N05C HYPNOTICS AND SEDATIVES > N05CD Benzodiazepine derivatives > N05CD10 Quazepam
* USP drug classification > Sleep Disorder Agents > Sleep Promoting Agents > GABA Receptor Complexes > Quazepam
* Therapeutic category of drugs in Japan > 1  Agents affecting nervous system and sensory organs > 11  Agents affecting central nervous system > 112  Hypnotics and sedatives, anxiolytics > 1124  Benzodiazepins
* Drug groups > Neuropsychiatric agent > DG01835  Benzodiazepine sedative-hypnotics
* Drug groups > Neuropsychiatric agent > DG03202  Hypnotic
* Drug groups > Neuropsychiatric agent > DG01567  GABA-A receptor agonist
* Drug groups > Metabolizing enzyme substrate > DG01642  CYP2C9 substrate
* Drug groups > Metabolizing enzyme substrate > DG01633  CYP3A/CYP3A4 substrate > DG02913  CYP3A4 substrate
* Drug classes > Neuropsychiatric agent > DG03202  Hypnotic
* Target-based classification of drugs > Ion channels > Ligand-gated ion channels > GABA (ionotropic) > GABR
* Drug metabolizing enzymes and transporters [br08309.html] > Drug metabolizing enzymes
* Narcotics and psychotropics in Japan [br08308.html] > Psychotropics by Cabinet order Article 3 (78 substances)

Comment:
* Benzodiazepine derivative
* Same as: C07336
* Therapeutic category: 1124
* ATC code: N05CD10
* Product: D00457<JP/US>

Cross-references:
* CAS: 36735-22-5
* PubChem: 7847523
* LigandBox: D00457
* NIKKAJI: J17.787C
